Tricaine
KEGG compound C18090
Also called: 3-Aminobenzoic acid; m-Aminobenzoate

Properties:
  Formula: C9H11NO2
  Exact mass: 165.079
  Mol weight: 165.1891

Cross-references:
  CAS: 582-33-2
  PubChem: 96024307
  ChEBI: 81494
  PDB-CCD: FG7[PDBj]
  NIKKAJI: J47.824E
